Kinetic measurements of one enzymatic reaction
Arabidopsis thaliana: adrenodoxin-NADP+ reductase (EC 1.18.1.6), MFDR (Q8W3L1), MFDX1 (Q9M0V0). Source: The plant biotin synthase reaction. Identification and characterization of essential mitochondrial accessory protein components (PMID 12714594).
  forward direction; cofactor FAD; recombinant; pH 8; concentration(Oxidized adrenal ferredoxin) 5e-07 M, concentration(unknown compound) 6e-08 M, Km(NADPH) 2.4e-06 M
Arabidopsis thaliana: adrenodoxin-NADP+ reductase (EC 1.18.1.6), MFDX1 (Q9M0V0), MFDR (Q8W3L1). Source: Identification and molecular characterization of mitochondrial ferredoxins and ferredoxin reductase from Arabidopsis (PMID 13677469).
  forward direction; recombinant; pH 7.4, 30 °C; Km(NADPH) 1.13e-05 M

Reaction: H+ + NADPH + Oxidized adrenal ferredoxin <-> NADP+ + Reduced adrenal ferredoxin (SABIO-RK)